ZNF600 (Homo sapiens): relations recorded in Comparative Toxicogenomics Database
Pathway Commons computed the links between genes from records about chemicals. Many just mean that two genes share a chemical or a treatment in the cited papers.

ZNF600 has its expression controlled by INS [PMID 28628672]; NOG [PMID 27188386].
ZNF600 is affected by 3-isobutyl-1-methyl-7H-xanthine [PMID 28628672]; Arsenic Trioxide [PMID 20458559]; Lactic Acid [PMID 30851411]; N-methyl-4-phenylpyridinium [PMID 24810058]; acrylamide [PMID 32763439]; aflatoxin B1 [PMID 20106945, 22100608, 30157460]; benzo[a]pyrene [PMID 27901495]; benzo[e]pyrene [PMID 30157460]; bisphenol A [PMID 28628672]; bisphenol F [PMID 28628672]; butanal [PMID 26079696]; dexamethasone [PMID 28628672]; dorsomorphin [PMID 27188386]; doxorubicin [PMID 29803840]; entinostat [PMID 26272509, 27188386]; indometacin [PMID 28628672]; methapyrilene [PMID 30157460]; panobinostat [PMID 26272509, 27188386]; phenylmercury acetate [PMID 26272509, 27188386]; quercetin [PMID 21632981]; sodium arsenite [PMID 34032870]; sunitinib [PMID 31533062]; trichostatin A [PMID 24935251, 26272509, 27188386]; valproic acid [PMID 23179753, 23527032, 24383497, 24935251, 26272509, 27188386].